Propafenone
Oryctolagus cuniculus, Comparative Toxicogenomics Database, MeSH D011405

Propafenone results in decreased activity of protein:
- HCN4 (PMID 19498275)
